MNXR164312: reaction in the MetaNetX namespace

Reaction: a [PmsE non-ribosomal peptide synthase] + 2-hydroxybenzoyl-5'-AMP = O-(S-2-hydroxybenzoylpantetheine-4'-phosphoryl)-L-serine residue + AMP
Mass and charge balanced.
Compounds:
- a [PmsE non-ribosomal peptide synthase] (MNXM1089807; metacycM:PmsE), C14H25N3O8PS*2, charge -1, SMILES [*]N[C@@H](COP(=O)([O-])OCC(C)(C)[C@@H](O)C(=O)NCCC(=O)NCCS)C([*])=O
- 2-hydroxybenzoyl-5'-AMP (MNXM7760; chebi:86458), C17H17N5O9P, charge -1, SMILES NC1=NC=NC2=C1N=CN2[C@@H]1O[C@H](COP(=O)([O-])OC(=O)C2=C(O)C=CC=C2)[C@@H](O)[C@H]1O
- O-(S-2-hydroxybenzoylpantetheine-4'-phosphoryl)-L-serine residue (MNXM158841; chebi:86462), C21H30N3O10PS*2, charge 0, SMILES [*]N[C@@H](COP(=O)(O)OCC(C)(C)[C@@H](O)C(=O)NCCC(=O)NCCSC(=O)C1=C(O)C=CC=C1)C([*])=O
- AMP (MNXM728294; chebi:456215), C10H12N5O7P, charge -2, SMILES NC1=NC=NC2=C1N=CN2[C@@H]1O[C@H](COP(=O)([O-])[O-])[C@@H](O)[C@H]1O

The same reaction in each source database:
- MetaCyc RXN-19434: (salicyl)adenylate + a [PmsE non-ribosomal peptide synthase] => a salicyl-[PmsE non-ribosomal peptide synthase] + AMP + H+
